Reaction: 3 UDP (MNXM1102128) + Core lps hp (MNXM11157) + 3 ADP (MNXM40333) = UDP-alpha-D-galactose (MNXM1104754) + ADP-D-glycero-beta-D-manno-heptose (MNXM1107947) + ADP-L-glycero-beta-D-manno-heptose (MNXM1108522) + KDO-lipid IV(A) HP (MNXM11941) + 2 UDP-alpha-D-glucose (MNXM1364019) + ADP-L-glycero-D-manno-heptose-7-phosphate (MNXM92093)
Not balanced or not checked.
Compounds:
- UDP (MNXM1102128; chebi:58223), C9H11N2O12P2, charge -3, SMILES O=C1C=CN([C@@H]2O[C@H](COP(=O)([O-])OP(=O)([O-])[O-])[C@@H](O)[C@H]2O)C(=O)N1
- Core lps hp (MNXM11157; biggM:core_lps_hp)
- ADP (MNXM40333; chebi:456216), C10H12N5O10P2, charge -3, SMILES NC1=NC=NC2=C1N=CN2[C@@H]1O[C@H](COP(=O)([O-])OP(=O)([O-])[O-])[C@@H](O)[C@H]1O
- UDP-alpha-D-galactose (MNXM1104754; chebi:66914), C15H22N2O17P2, charge -2, SMILES O=C1C=CN([C@@H]2O[C@H](COP(=O)([O-])OP(=O)([O-])O[C@H]3O[C@H](CO)[C@H](O)[C@H](O)[C@H]3O)[C@@H](O)[C@H]2O)C(=O)N1
- ADP-D-glycero-beta-D-manno-heptose (MNXM1107947; chebi:59967), C17H25N5O16P2, charge -2, SMILES NC1=C2N=CN([C@@H]3O[C@H](COP(=O)([O-])OP(=O)([O-])O[C@@H]4O[C@H]([C@H](O)CO)[C@@H](O)[C@H](O)[C@@H]4O)[C@@H](O)[C@H]3O)C2=NC=N1
- ADP-L-glycero-beta-D-manno-heptose (MNXM1108522; chebi:61506), C17H25N5O16P2, charge -2, SMILES NC1=C2N=CN([C@@H]3O[C@H](COP(=O)([O-])OP(=O)([O-])O[C@@H]4O[C@H]([C@@H](O)CO)[C@@H](O)[C@H](O)[C@@H]4O)[C@@H](O)[C@H]3O)C2=NC=N1
- KDO-lipid IV(A) HP (MNXM11941; biggM:kdolipid4_HP)
- UDP-alpha-D-glucose (MNXM1364019; chebi:58885), C15H22N2O17P2, charge -2, SMILES O=C1C=CN([C@@H]2O[C@H](COP(=O)([O-])OP(=O)([O-])O[C@H]3O[C@H](CO)[C@@H](O)[C@H](O)[C@H]3O)[C@@H](O)[C@H]2O)C(=O)N1
- ADP-L-glycero-D-manno-heptose-7-phosphate (MNXM92093; biggM:adphep7p_LD)

The same reaction in each source database:
- BiGG: 3 ADP C10H12N5O10P2 + 3 UDP C9H11N2O12P2 + Core lps hp = ADP-D-glycero-D-manno-heptose + ADP-L-glycero-D-manno-heptose + 2 UDPglucose + UDPgalactose + KDO-lipid IV(A) HP + ADP-L-glycero-D-manno-heptose-7-phosphate
- ModelSEED: 2 UDP-glucose + UDP-galactose + ADP-D-glycero-D-manno-heptose + ADP-L-glycero-D-manno-heptose + KDO-lipidIV-A-HP + ADP-L-glycero-D-manno-heptose-7-phosphate = 3 ADP + 3 UDP + core-lps-hp

Names: RFA HP; RFA_HP; FormationoflipidAandsugarcoreforHpyloriLPS

Source identifiers: BiGG RFA_HP, ModelSEED rxn10909
MetaNetX MNXR152234
